A drug

## Properties
* Formula: C18H23N9O10P. Na
* Exact mass: 579.1203
* Mol weight: 579.39

## Efficacy
* Antineoplastic

This drug is Guadecitabine sodium (JAN/USAN).
KEGG drug D10809

## Comment
* Chemical structure group: DG01997

## Cross-references
* CAS: 929904-85-8
* PubChem: 319075069
